Hypothetical diagram showing target sites for the action of curcumin (diferuloylmethane) in signal transduction pathway
Ayurvedic Medicine for the Treatment of Dementia: Mechanistic Aspects. Akhlaq A. Farooqui, et al. Evid Based Complement Alternat Med. 2018;2018:2481076. PMC5976976, F4

Hypothetical diagram showing target sites for the action of curcumin (diferuloylmethane) in signal transduction pathway. Glutamate (Glu); NMDA receptor (NMDA-R); phosphatidylcholine (PtdCho); cytosolic phospholipase A2 (cPLA2); cyclooxygenase-2 (COX-2); 5-lipoxygenase (5-LOX); arachidonic acid (ARA); reactive oxygen species (ROS); nuclear factor-κB (NF-κB); nuclear factor-κB-response element (NF-κB-RE); inhibitory subunit of NF-κB (I-κB); tumor necrosis factor-α (TNF-α); interleukin-1β (IL-1β); interleukin-6 (IL-6); monocyte chemoattractant protein-1 (MCP-1); nuclear factor E2-related factor 2 (Nrf2); kelch-like ECH-associated protein 1 (Keap1); antioxidant response element (ARE); small leucine zipper proteins (Maf); heme oxygenase (HO-1); NADPH quinine oxidoreductase (NQO-1); γ-glutamate cystein ligase (γ-GCL); B-cell lymphoma 2 (Bcl-2); cytochrome (cyto-c); amyloid precursor protein (APP); β-amyloid (Aβ); Aβ-derived diffusible ligand (ADDL); and Alzheimer disease (AD).

Automatic matches of the figure's words to Homo sapiens gene names (unchecked): APP, BCL2, IL16, NQO1, KEAP1, MAF
